Target: dual specificity tyrosine phosphorylation regulated kinase 4
Class: enzyme
Family: Dyrk1 subfamily
Genes: human DYRK4; mouse Dyrk4; rat Dyrk4

Ligands:
1. leucettine L41 (inhibitor, inhibition; pIC50 6.3; human; PMID 22998443)